Swainston2016 - Reconstruction of human metabolic network (Recon 2.2) (BioModels MODEL1603150001): Transport, extracellular (part 4 of 15)
Organism: Homo sapiens
1472 reactions and 242 genes.

260. Na+-K+-Cl- cotransport (NH4+)
   sodium(1+) [extracellular space] + ammonium [extracellular space] + 2 chloride [extracellular space] <-> ammonium [cytoplasm] + sodium(1+) [cytoplasm] + 2 chloride [cytoplasm]
   Genes: SLC12A1 [HGNC:10910] or SLC12A2 [HGNC:10911]
   Evidence: PMID 10617769, 12657561, 12739168, 7629105, 8640224

261. Na+-K+-Cl- cotransport
   sodium(1+) [extracellular space] + potassium(1+) [extracellular space] + 2 chloride [extracellular space] <-> sodium(1+) [cytoplasm] + potassium(1+) [cytoplasm] + 2 chloride [cytoplasm]
   Genes: SLC12A1 [HGNC:10910] or SLC12A2 [HGNC:10911]
   Evidence: PMID 10617769, 12657561, 12739168, 7629105, 8640224

262. sulfate transport via chloride countertransport (2:1)
   chloride [cytoplasm] + 2 sulfate [extracellular space] -> chloride [extracellular space] + 2 sulfate [cytoplasm]
   Genes: SLC26A6 [HGNC:14472]
   Evidence: PMID 12759755

263. chloride transport via hydroxide countertransport (2:1)
   H2O [cytoplasm] + 2 chloride [extracellular space] -> H2O [extracellular space] + 2 chloride [cytoplasm]
   Genes: SLC26A6 [HGNC:14472]
   Evidence: PMID 12759755

264. glycine reversible transport via sodium and chloride symport (3:1:1)
   3 sodium(1+) [extracellular space] + glycine [extracellular space] + chloride [extracellular space] <-> 3 sodium(1+) [cytoplasm] + glycine [cytoplasm] + chloride [cytoplasm]
   Genes: SLC6A5 [HGNC:11051]
   Evidence: PMID 12719981

265. hydrolysis of glycylycine for uptake
   H2O + glycylglycine <-> 2 glycine  (cytoplasm)
   Genes: CNDP1 [HGNC:20675] or CNDP2 [HGNC:24437]
   Evidence: PMID 12473676, 20178671, 4919261, 6993048
   Note: Dipeptides and tripeptides enter the brush border of the intestinal mucosal cells, where they are hydrolyzed to free amino acids, which are then transported into hepatic portal vein. Peptides entering by transcellular or paracellular mechanisms elicit allergic reactions to food (Robert K. Murray, David A. Bender, Kathleen M. Botham, Peter J. kennelly, Victor W. Rodwell, P. Anthony Weil (2009) 28th edition, Harpers illustrated biochemistry,Mc Graw Hill, page 462). formation and hydrolysis of diglycine is a reversible process (David L. Nelson, Michael M. Cox, Lehniniger principles of biochemistr

266. hydrolysis of Glycylleucine in the small intestine for cellular uptake, EC 3.4.11.2
   H2O + Glycylleucine <-> glycine + L-leucine  (cytoplasm)
   Genes: CNDP2 [HGNC:24437] or DPEP1 [HGNC:3002]
   Evidence: PMID 4074331, 964683
   Note: BRENDA also lists beta-Ala-His dipeptidase (E.C. 3.4.13.20) as another enzyme catalyzing this reaction, but no literature evidence found.

267. hydrolysis of Prolylglycine in the small intestine for cellular uptake, EC 3.4.13.18
   H2O + Gly-Pro <-> glycine + L-proline  (cytoplasm)
   Genes: PEPD [HGNC:8840]
   Evidence: PMID 14580160, 18340504, 2317925
   Note: prolidase 1 and 2 both have same E.C. Numbers, prolidase 1 has a substrate preference for glycylproline where as prolidase 2 catalyzes very slowly this reaction (PMID: 14580160).

268. Hydrolysis of glycylsarcosine for uptake
   H2O + Glycylsarcosine <-> glycine + sarcosine  (cytoplasm)
   Genes: TPP1 [HGNC:2073]
   Evidence: PMID 6746633, 3293467, 4778946, 7171621
   Note: glycine-sarcosine is resistant to hydrolysis and the only enzyme to catalyze hydrolysis is prolidase in rabbit intestine (PMID:6746633). Further glycine-sarcosine and glycylalanine have been assumed to have a common transport system. It may also remain intact (PMID: 3293467).

269. hydrolysis of glycylproline in the small intestine for cellular uptake
   H2O + L-prolylglycine <-> glycine + L-proline  (cytoplasm)
   Genes: PEPD [HGNC:8840]
   Evidence: PMID 15552267

270. hydrolysis of leucylglycine, EC 3.4.11.1
   H2O + Leucylglycine <-> glycine + L-leucine  (cytoplasm)
   Note: most probable reaction. added during gap filling.

271. D-alanine/glycine reversible exchange
   D-alanine [extracellular space] + glycine [cytoplasm] <-> D-alanine [cytoplasm] + glycine [extracellular space]
   Genes: SLC3A2 [HGNC:11026] and SLC7A10 [HGNC:11058]
   Evidence: PMID 10734121, 10863037, 14770310

272. L-alanine/glutamine reversible exchange
   D-alanine [extracellular space] + L-glutamine [cytoplasm] <-> D-alanine [cytoplasm] + L-glutamine [extracellular space]
   Genes: SLC3A2 [HGNC:11026] and SLC7A10 [HGNC:11058]
   Evidence: PMID 10734121, 10863037, 14770310

273. D-alanine transport via proton symport
   H+ [extracellular space] + D-alanine [extracellular space] <-> H+ [cytoplasm] + D-alanine [cytoplasm]
   Genes: SLC36A1 [HGNC:18761]
   Evidence: PMID 11390972, 11959859

274. exit of D-alanine from the enterocytes
   D-alanine [cytoplasm] -> D-alanine [extracellular space]
   Note: no specific transporter for exit of D-alanine could be found, so diffusion mechanism is assumed.

275. L-alanine/glutamine reversible exchange
   L-alanine [extracellular space] + L-glutamine [cytoplasm] <-> L-alanine [cytoplasm] + L-glutamine [extracellular space]
   Genes: SLC3A2 [HGNC:11026] and SLC7A10 [HGNC:11058]
   Evidence: PMID 10734121, 10863037, 14770310

276. Hydrolysis of Alanylalanine
   H2O + D-alanyl-D-alanine <-> 2 L-alanine  (cytoplasm)
   Genes: CNDP1 [HGNC:20675] or CNDP2 [HGNC:24437]
   Evidence: PMID 12473676, 20178671, 4919261, 6993048
   Note: Dipeptides and tripeptides enter the brush border of the intestinal mucosal cells, where they are hydrolyzed to free amino acids, which are then transported into hepatic portal vein. Peptides entering by transcellular or paracellular mechanisms elicit allergic reactions to food (Robert K. Murray, David A. Bender, Kathleen M. Botham, Peter J. kennelly, Victor W. Rodwell, P. Anthony Weil (2009) 28th edition, Harpers illustrated biochemistry,Mc Graw Hill, page 462). formation and hydrolysis of diglycine is a reversible process (David L. Nelson, Michael M. Cox, Lehniniger principles of biochemistr

277. L-alanine/glycine reversible exchange
   L-alanine [extracellular space] + glycine [cytoplasm] <-> L-alanine [cytoplasm] + glycine [extracellular space]
   Genes: SLC3A2 [HGNC:11026] and SLC7A10 [HGNC:11058]
   Evidence: PMID 10734121, 10863037, 14770310

278. L-alanine reversible transport via proton symport
   H+ [extracellular space] + L-alanine [extracellular space] <-> H+ [cytoplasm] + L-alanine [cytoplasm]
   Genes: SLC36A1 [HGNC:18761] or SLC36A2 [HGNC:18762]
   Evidence: PMID 15058382, 21501141, 24653705
   Note: ALAt2r rxn in recon 1 needs to be modified for GPR. proton coupled symport transport. PAT2 expressed in kidney, muscles, heart, transports glycine, alanine, proline.

279. Alanine transport (Na, H coupled)
   H+ [cytoplasm] + 2 sodium(1+) [extracellular space] + L-alanine [extracellular space] <-> H+ [extracellular space] + 2 sodium(1+) [cytoplasm] + L-alanine [cytoplasm]
   Genes: SLC38A3 [HGNC:18044] or SLC38A5 [HGNC:18070]
   Evidence: PMID 10823827, 12845534
   Note: SAB based om PMID 10823827

280. L-alanine/L-asparagine Na-dependent exchange (Asn-L in)
   sodium(1+) [extracellular space] + L-alanine [cytoplasm] + L-asparagine [extracellular space] -> sodium(1+) [cytoplasm] + L-alanine [extracellular space] + L-asparagine [cytoplasm]
   Genes: SLC1A5 [HGNC:10943]
   Evidence: PMID 14530974
   Note: SAB see Kanai and Hediger 2004 (2003), PMID 14530974

281. L-alanine/L-asparagine Na-dependent exchange (Ala-L in)
   sodium(1+) [extracellular space] + L-alanine [extracellular space] + L-asparagine [cytoplasm] -> sodium(1+) [cytoplasm] + L-alanine [cytoplasm] + L-asparagine [extracellular space]
   Genes: SLC1A5 [HGNC:10943]
   Evidence: PMID 14530974
   Note: SAB see Kanai and Hediger 2004 (2003), PMID 14530974

282. L-alanine/L-cysteine Na-dependent exchange (Cys-L in)
   sodium(1+) [extracellular space] + L-alanine [cytoplasm] + L-cysteine [extracellular space] -> sodium(1+) [cytoplasm] + L-alanine [extracellular space] + L-cysteine [cytoplasm]
   Genes: SLC1A4 [HGNC:10942] or SLC1A5 [HGNC:10943]
   Evidence: PMID 14530974
   Note: SAB see Kanai and Hediger 2004 (2003), PMID 14530974

283. L-alanine/L-cysteine Na-dependent exchange (Ala-L in)
   sodium(1+) [extracellular space] + L-alanine [extracellular space] + L-cysteine [cytoplasm] -> sodium(1+) [cytoplasm] + L-alanine [cytoplasm] + L-cysteine [extracellular space]
   Genes: SLC1A4 [HGNC:10942] or SLC1A5 [HGNC:10943]
   Evidence: PMID 14530974
   Note: SAB see Kanai and Hediger 2004 (2003), PMID 14530974

284. L-alanine/L-glutamine Na-dependent exchange (Gln-L in)
   sodium(1+) [extracellular space] + L-alanine [cytoplasm] + L-glutamine [extracellular space] -> sodium(1+) [cytoplasm] + L-alanine [extracellular space] + L-glutamine [cytoplasm]
   Genes: SLC1A5 [HGNC:10943]
   Evidence: PMID 14530974
   Note: SAB see Kanai and Hediger 2004 (2003), PMID 14530974

285. L-alanine/L-glutamine Na-dependent exchange (Ala-L in)
   sodium(1+) [extracellular space] + L-alanine [extracellular space] + L-glutamine [cytoplasm] -> sodium(1+) [cytoplasm] + L-alanine [cytoplasm] + L-glutamine [extracellular space]
   Genes: SLC1A5 [HGNC:10943]
   Evidence: PMID 14530974
   Note: SAB see Kanai and Hediger 2004 (2003), PMID 14530974

286. L-alanine/L-serine Na-dependent exchange (Ser-L in)
   sodium(1+) [extracellular space] + L-alanine [cytoplasm] + L-serine [extracellular space] -> sodium(1+) [cytoplasm] + L-alanine [extracellular space] + L-serine [cytoplasm]
   Genes: SLC1A4 [HGNC:10942] or SLC1A5 [HGNC:10943]
   Evidence: PMID 14530974
   Note: SAB see Kanai and Hediger 2004 (2003), PMID 14530974

287. L-alanine/L-serine Na-dependent exchange (Ala-L in)
   sodium(1+) [extracellular space] + L-alanine [extracellular space] + L-serine [cytoplasm] -> sodium(1+) [cytoplasm] + L-alanine [cytoplasm] + L-serine [extracellular space]
   Genes: SLC1A4 [HGNC:10942] or SLC1A5 [HGNC:10943]
   Evidence: PMID 14530974
   Note: SAB see Kanai and Hediger 2004 (2003), PMID 14530974

288. L-alanine/L-threonine Na-dependent exchange (Thr-L in)
   sodium(1+) [extracellular space] + L-alanine [cytoplasm] + L-threonine [extracellular space] -> sodium(1+) [cytoplasm] + L-alanine [extracellular space] + L-threonine [cytoplasm]
   Genes: SLC1A4 [HGNC:10942] or SLC1A5 [HGNC:10943]
   Evidence: PMID 14530974
   Note: SAB see Kanai and Hediger 2004 (2003), PMID 14530974

289. Alanine-Sodium symporter
   sodium(1+) [extracellular space] + L-alanine [extracellular space] -> sodium(1+) [cytoplasm] + L-alanine [cytoplasm]
   Genes: SLC6A14 [HGNC:11047] or SLC7A1 [HGNC:11057] or SLC7A2 [HGNC:11060] or SLC7A3 [HGNC:11061] or SLC38A1 [HGNC:13447] or SLC38A2 [HGNC:13448] or (ACE2 [HGNC:13557] and SLC6A19 [HGNC:27960]) or SLC38A4 [HGNC:14679] or (SLC6A19 [HGNC:27960] and CLTRN [HGNC:29437])
   Evidence: PMID 10747860, 10891391, 10930503, 11325958, 11342143, 11414754, 11591158, 11891586, 12049641, 1348489, 14770310, 7534987, 8954799
   Note: tv Mendz pg. 201 Reversibility is unclear.

290. Amino Acid-Polyamine-Organocation (APC) TCDB:2.A.3.8.1
   L-alanine [extracellular space] + L-serine [cytoplasm] <-> L-alanine [cytoplasm] + L-serine [extracellular space]
   Genes: SLC7A5 [HGNC:11063]
   Evidence: PMID 14770309, 14770310

291. Amino Acid-Polyamine-Organocation (APC) TCDB:2.A.3.8.1
   L-alanine [extracellular space] + L-methionine [cytoplasm] <-> L-alanine [cytoplasm] + L-methionine [extracellular space]
   Genes: SLC7A5 [HGNC:11063]
   Evidence: PMID 14770309, 14770310

292. Amino Acid-Polyamine-Organocation (APC) TCDB:2.A.3.8.1
   L-alanine [extracellular space] + L-tryptophan [cytoplasm] <-> L-alanine [cytoplasm] + L-tryptophan [extracellular space]
   Genes: SLC7A5 [HGNC:11063]
   Evidence: PMID 14770309, 14770310

293. Amino Acid-Polyamine-Organocation (APC) TCDB:2.A.3.8.1
   L-alanine [extracellular space] + L-phenylalanine [cytoplasm] <-> L-alanine [cytoplasm] + L-phenylalanine [extracellular space]
   Genes: SLC7A5 [HGNC:11063]
   Evidence: PMID 14770309, 14770310

294. Amino Acid-Polyamine-Organocation (APC) TCDB:2.A.3.8.1
   L-alanine [extracellular space] + L-tyrosine [cytoplasm] <-> L-alanine [cytoplasm] + L-tyrosine [extracellular space]
   Genes: SLC7A5 [HGNC:11063]
   Evidence: PMID 14770309, 14770310

295. Amino Acid-Polyamine-Organocation (APC) TCDB:2.A.3.8.1
   L-alanine [extracellular space] + L-cysteine [cytoplasm] <-> L-alanine [cytoplasm] + L-cysteine [extracellular space]
   Genes: SLC7A5 [HGNC:11063]
   Evidence: PMID 14770309, 14770310

296. Amino Acid-Polyamine-Organocation (APC) TCDB:2.A.3.8.1
   L-alanine [extracellular space] + L-leucine [cytoplasm] <-> L-alanine [cytoplasm] + L-leucine [extracellular space]
   Genes: SLC7A5 [HGNC:11063]
   Evidence: PMID 14770309, 14770310

297. Amino Acid-Polyamine-Organocation (APC) TCDB:2.A.3.8.1
   L-alanine [extracellular space] + L-proline [cytoplasm] <-> L-alanine [cytoplasm] + L-proline [extracellular space]
   Genes: SLC7A5 [HGNC:11063]
   Evidence: PMID 14770309, 14770310

298. Amino Acid-Polyamine-Organocation (APC) TCDB:2.A.3.8.1
   L-alanine [extracellular space] + L-asparagine [cytoplasm] <-> L-alanine [cytoplasm] + L-asparagine [extracellular space]
   Genes: SLC7A5 [HGNC:11063]
   Evidence: PMID 14770309, 14770310

299. Amino Acid-Polyamine-Organocation (APC) TCDB:2.A.3.8.1
   L-alanine [extracellular space] + L-valine [cytoplasm] <-> L-alanine [cytoplasm] + L-valine [extracellular space]
   Genes: SLC7A5 [HGNC:11063]
   Evidence: PMID 14770309, 14770310

300. Amino Acid-Polyamine-Organocation (APC) TCDB:2.A.3.8.1
   L-alanine [extracellular space] + L-threonine [cytoplasm] <-> L-alanine [cytoplasm] + L-threonine [extracellular space]
   Genes: SLC7A5 [HGNC:11063]
   Evidence: PMID 14770309, 14770310

301. Amino Acid-Polyamine-Organocation (APC) TCDB:2.A.3.8.1
   L-alanine [extracellular space] + L-homoserine [cytoplasm] <-> L-alanine [cytoplasm] + L-homoserine [extracellular space]
   Genes: SLC7A5 [HGNC:11063]
   Evidence: PMID 14770309, 14770310

302. Amino Acid-Polyamine-Organocation (APC) TCDB:2.A.3.8.1
   L-alanine [extracellular space] + L-isoleucine [cytoplasm] <-> L-alanine [cytoplasm] + L-isoleucine [extracellular space]
   Genes: SLC7A5 [HGNC:11063]
   Evidence: PMID 14770309, 14770310

303. Y+LAT2 Utilized transport
   sodium(1+) [extracellular space] + L-alanine [cytoplasm] + glycine [extracellular space] -> sodium(1+) [cytoplasm] + L-alanine [extracellular space] + glycine [cytoplasm]
   Genes: SLC7A6 [HGNC:11064]
   Evidence: PMID 14770309, 14770310

304. L-alanine/L-threonine Na-dependent exchange (Ala-L in)
   sodium(1+) [extracellular space] + L-alanine [extracellular space] + L-threonine [cytoplasm] -> sodium(1+) [cytoplasm] + L-alanine [cytoplasm] + L-threonine [extracellular space]
   Genes: SLC1A4 [HGNC:10942] or SLC1A5 [HGNC:10943]
   Evidence: PMID 14530974
   Note: SAB see Kanai and Hediger 2004 (2003), PMID 14530974

305. Y+LAT2 Utilized transport
   sodium(1+) [extracellular space] + L-alanine [cytoplasm] + L-methionine [extracellular space] -> sodium(1+) [cytoplasm] + L-alanine [extracellular space] + L-methionine [cytoplasm]
   Genes: SLC7A6 [HGNC:11064]
   Evidence: PMID 14770309, 14770310

306. Y+LAT2 Utilized transport
   sodium(1+) [extracellular space] + L-alanine [extracellular space] + glycine [cytoplasm] -> sodium(1+) [cytoplasm] + L-alanine [cytoplasm] + glycine [extracellular space]
   Genes: SLC7A6 [HGNC:11064]
   Evidence: PMID 14770309, 14770310

307. Y+LAT2 Utilized transport
   sodium(1+) [extracellular space] + L-alanine [cytoplasm] + L-tryptophan [extracellular space] -> sodium(1+) [cytoplasm] + L-alanine [extracellular space] + L-tryptophan [cytoplasm]
   Genes: SLC7A6 [HGNC:11064]
   Evidence: PMID 14770309, 14770310

308. Y+LAT2 Utilized transport
   sodium(1+) [extracellular space] + L-alanine [extracellular space] + L-methionine [cytoplasm] -> sodium(1+) [cytoplasm] + L-alanine [cytoplasm] + L-methionine [extracellular space]
   Genes: SLC7A6 [HGNC:11064]
   Evidence: PMID 14770309, 14770310

309. Y+LAT2 Utilized transport
   sodium(1+) [extracellular space] + L-alanine [cytoplasm] + L-phenylalanine [extracellular space] -> sodium(1+) [cytoplasm] + L-alanine [extracellular space] + L-phenylalanine [cytoplasm]
   Genes: SLC7A6 [HGNC:11064]
   Evidence: PMID 14770309, 14770310

310. Y+LAT2 Utilized transport
   sodium(1+) [extracellular space] + L-alanine [extracellular space] + L-tryptophan [cytoplasm] -> sodium(1+) [cytoplasm] + L-alanine [cytoplasm] + L-tryptophan [extracellular space]
   Genes: SLC7A6 [HGNC:11064]
   Evidence: PMID 14770309, 14770310

311. Y+LAT2 Utilized transport
   sodium(1+) [extracellular space] + L-alanine [cytoplasm] + L-tyrosine [extracellular space] -> sodium(1+) [cytoplasm] + L-alanine [extracellular space] + L-tyrosine [cytoplasm]
   Genes: SLC7A6 [HGNC:11064]
   Evidence: PMID 14770309, 14770310

312. Y+LAT2 Utilized transport
   sodium(1+) [extracellular space] + L-alanine [extracellular space] + L-phenylalanine [cytoplasm] -> sodium(1+) [cytoplasm] + L-alanine [cytoplasm] + L-phenylalanine [extracellular space]
   Genes: SLC7A6 [HGNC:11064]
   Evidence: PMID 14770309, 14770310

313. Y+LAT2 Utilized transport
   sodium(1+) [extracellular space] + L-alanine [cytoplasm] + L-leucine [extracellular space] -> sodium(1+) [cytoplasm] + L-alanine [extracellular space] + L-leucine [cytoplasm]
   Genes: SLC7A6 [HGNC:11064]
   Evidence: PMID 14770309, 14770310

314. Y+LAT2 Utilized transport
   sodium(1+) [extracellular space] + L-alanine [extracellular space] + L-tyrosine [cytoplasm] -> sodium(1+) [cytoplasm] + L-alanine [cytoplasm] + L-tyrosine [extracellular space]
   Genes: SLC7A6 [HGNC:11064]
   Evidence: PMID 14770309, 14770310

315. Y+LAT2 Utilized transport
   sodium(1+) [extracellular space] + L-alanine [cytoplasm] + L-proline [extracellular space] -> sodium(1+) [cytoplasm] + L-alanine [extracellular space] + L-proline [cytoplasm]
   Genes: SLC7A6 [HGNC:11064]
   Evidence: PMID 14770309, 14770310

316. Y+LAT2 Utilized transport
   sodium(1+) [extracellular space] + L-alanine [extracellular space] + L-leucine [cytoplasm] -> sodium(1+) [cytoplasm] + L-alanine [cytoplasm] + L-leucine [extracellular space]
   Genes: SLC7A6 [HGNC:11064]
   Evidence: PMID 14770309, 14770310

317. Y+LAT2 Utilized transport
   sodium(1+) [extracellular space] + L-alanine [cytoplasm] + L-valine [extracellular space] -> sodium(1+) [cytoplasm] + L-alanine [extracellular space] + L-valine [cytoplasm]
   Genes: SLC7A6 [HGNC:11064]
   Evidence: PMID 14770309, 14770310

318. Y+LAT2 Utilized transport
   sodium(1+) [extracellular space] + L-alanine [extracellular space] + L-proline [cytoplasm] -> sodium(1+) [cytoplasm] + L-alanine [cytoplasm] + L-proline [extracellular space]
   Genes: SLC7A6 [HGNC:11064]
   Evidence: PMID 14770309, 14770310

319. Y+LAT2 Utilized transport
   sodium(1+) [extracellular space] + L-alanine [cytoplasm] + L-homoserine [extracellular space] -> sodium(1+) [cytoplasm] + L-alanine [extracellular space] + L-homoserine [cytoplasm]
   Genes: SLC7A6 [HGNC:11064]
   Evidence: PMID 14770309, 14770310

320. Y+LAT2 Utilized transport
   sodium(1+) [extracellular space] + L-alanine [extracellular space] + L-valine [cytoplasm] -> sodium(1+) [cytoplasm] + L-alanine [cytoplasm] + L-valine [extracellular space]
   Genes: SLC7A6 [HGNC:11064]
   Evidence: PMID 14770309, 14770310

321. Y+LAT2 Utilized transport
   sodium(1+) [extracellular space] + L-alanine [cytoplasm] + L-isoleucine [extracellular space] -> sodium(1+) [cytoplasm] + L-alanine [extracellular space] + L-isoleucine [cytoplasm]
   Genes: SLC7A6 [HGNC:11064]
   Evidence: PMID 14770309, 14770310

322. Y+LAT2 Utilized transport
   sodium(1+) [extracellular space] + L-alanine [extracellular space] + L-homoserine [cytoplasm] -> sodium(1+) [cytoplasm] + L-alanine [cytoplasm] + L-homoserine [extracellular space]
   Genes: SLC7A6 [HGNC:11064]
   Evidence: PMID 14770309, 14770310

323. Amino Acid-Polyamine-Organocation (APC) TCDB:2.A.3.8.15
   L-alanine [cytoplasm] + L-lysinium(1+) [extracellular space] -> L-alanine [extracellular space] + L-lysinium(1+) [cytoplasm]
   Genes: SLC7A9 [HGNC:11067]
   Evidence: PMID 14770309, 14770310

324. Y+LAT2 Utilized transport
   sodium(1+) [extracellular space] + L-alanine [extracellular space] + L-isoleucine [cytoplasm] -> sodium(1+) [cytoplasm] + L-alanine [cytoplasm] + L-isoleucine [extracellular space]
   Genes: SLC7A6 [HGNC:11064]
   Evidence: PMID 14770309, 14770310

325. Amino Acid-Polyamine-Organocation (APC) TCDB:2.A.3.8.15
   L-alanine [cytoplasm] + L-argininium(1+) [extracellular space] -> L-alanine [extracellular space] + L-argininium(1+) [cytoplasm]
   Genes: SLC7A9 [HGNC:11067]
   Evidence: PMID 14770309, 14770310

326. Y+LAT2 Utilized transport
   sodium(1+) [extracellular space] + L-alanine [extracellular space] + L-lysinium(1+) [cytoplasm] -> sodium(1+) [cytoplasm] + L-alanine [cytoplasm] + L-lysinium(1+) [extracellular space]
   Genes: SLC7A6 [HGNC:11064]
   Evidence: PMID 14770309, 14770310

327. Amino Acid-Polyamine-Organocation (APC) TCDB:2.A.3.8.15
   L-alanine [cytoplasm] + L-histidine [extracellular space] -> L-alanine [extracellular space] + L-histidine [cytoplasm]
   Genes: SLC7A9 [HGNC:11067]
   Evidence: PMID 14770309, 14770310

328. Y+LAT2 Utilized transport
   sodium(1+) [extracellular space] + L-alanine [extracellular space] + L-argininium(1+) [cytoplasm] -> sodium(1+) [cytoplasm] + L-alanine [cytoplasm] + L-argininium(1+) [extracellular space]
   Genes: SLC7A6 [HGNC:11064]
   Evidence: PMID 14770309, 14770310

329. Amino Acid-Polyamine-Organocation (APC) TCDB:2.A.3.8.15
   L-alanine [cytoplasm] + L-citrulline [extracellular space] -> L-alanine [extracellular space] + L-citrulline [cytoplasm]
   Genes: SLC7A9 [HGNC:11067]
   Evidence: PMID 14770309, 14770310

330. Y+LAT2 Utilized transport
   sodium(1+) [extracellular space] + ornithine [cytoplasm] + L-alanine [extracellular space] -> sodium(1+) [cytoplasm] + L-alanine [cytoplasm] + ornithine [extracellular space]
   Genes: SLC7A6 [HGNC:11064]
   Evidence: PMID 14770309, 14770310

331. transport of L-Cystine into the cell in exchange for L-Alanine by b0,+AT transporter at the apical surfaces of the membranes of small intestine and renal cells.
   L-alanine [cytoplasm] + L-cystine [extracellular space] -> L-alanine [extracellular space] + L-cystine [cytoplasm]
   Genes: SLC3A1 [HGNC:11025] and SLC7A9 [HGNC:11067]
   Evidence: PMID 10958334, 11546643, 18195088, 19184091
   Note: sodium independant antiport transport system, exchanges di-basic amino acids into the cells and neutral amino acids out of the cell. Located on the apical surfaces of transporting epithelia. Cellular localization being small intestine, kidney (proximal tubule), lung, placenta, brain and thymus. Requires the heterodimerization with rBAT glycoprotein. (PMID: 10958334).

332. Y+LAT2 Utilized transport
   sodium(1+) [extracellular space] + L-alanine [extracellular space] + L-histidine [cytoplasm] -> sodium(1+) [cytoplasm] + L-alanine [cytoplasm] + L-histidine [extracellular space]
   Genes: SLC7A6 [HGNC:11064]
   Evidence: PMID 14770309, 14770310

333. transport of L-Ornithine into the cell in exchange for L-Alanine by b0,+AT transporter at the apical surfaces of the membranes of small intestine and renal cells.
   L-alanine [cytoplasm] + ornithine [extracellular space] -> ornithine [cytoplasm] + L-alanine [extracellular space]
   Genes: SLC3A1 [HGNC:11025] and SLC7A9 [HGNC:11067]
   Evidence: PMID 10958334, 11546643, 18195088, 19184091
   Note: sodium independant antiport transport system, exchanges di-basic amino acids into the cells and neutral amino acids out of the cell. Located on the apical surfaces of transporting epithelia. Cellular localization being small intestine, kidney (proximal tubule), lung, placenta, brain and thymus. Requires the heterodimerization with rBAT glycoprotein. (PMID: 10958334).

334. Y+LAT2 Utilized transport
   sodium(1+) [extracellular space] + L-alanine [extracellular space] + L-citrulline [cytoplasm] -> sodium(1+) [cytoplasm] + L-alanine [cytoplasm] + L-citrulline [extracellular space]
   Genes: SLC7A6 [HGNC:11064]
   Evidence: PMID 14770309, 14770310

335. Amino Acid-Polyamine-Organocation (APC) TCDB:2.A.3.3.2
   L-citrulline [cytoplasm] <-> L-citrulline [extracellular space]
   Evidence: PMID 10049700, 10072483, 10391915, 10574970, 11004451, 11311135, 11389679, 11557028, 11564694, 11742812, 11827462, 12117417, 12824232, 12883891, 14574404, 14770310, 15465786, 16082501, 16288981, 17466261, 1904693, 4424190, 6432599, 7690540, 7718542, 9751058, 9759917, 9868191

336. Amino Acid-Polyamine-Organocation (APC) TCDB:2.A.3.8.15
   L-citrulline [cytoplasm] + ornithine [extracellular space] <-> ornithine [cytoplasm] + L-citrulline [extracellular space]
   Genes: SLC7A9 [HGNC:11067]
   Evidence: PMID 14770309, 14770310

337. Y+LAT2 Utilized transport
   L-lysinium(1+) [extracellular space] + L-citrulline [cytoplasm] <-> L-lysinium(1+) [cytoplasm] + L-citrulline [extracellular space]
   Genes: SLC7A6 [HGNC:11064]
   Evidence: PMID 14770309, 14770310

338. Y+LAT2 Utilized transport
   L-argininium(1+) [extracellular space] + L-citrulline [cytoplasm] <-> L-argininium(1+) [cytoplasm] + L-citrulline [extracellular space]
   Genes: SLC7A6 [HGNC:11064]
   Evidence: PMID 14770309, 14770310

339. Y+LAT2 Utilized transport
   ornithine [cytoplasm] + L-argininium(1+) [extracellular space] <-> L-argininium(1+) [cytoplasm] + ornithine [extracellular space]
   Genes: SLC7A6 [HGNC:11064]
   Evidence: PMID 14770309, 14770310

340. Y+LAT2 Utilized transport
   L-argininium(1+) [extracellular space] + L-histidine [cytoplasm] <-> L-argininium(1+) [cytoplasm] + L-histidine [extracellular space]
   Genes: SLC7A6 [HGNC:11064]
   Evidence: PMID 14770309, 14770310

341. Y+LAT2 Utilized transport
   sodium(1+) [extracellular space] + glycine [extracellular space] + L-argininium(1+) [cytoplasm] -> sodium(1+) [cytoplasm] + glycine [cytoplasm] + L-argininium(1+) [extracellular space]
   Genes: SLC7A6 [HGNC:11064]
   Evidence: PMID 14770309, 14770310

342. Arginine/Lysine exchanger (Arg in)
   L-lysinium(1+) [cytoplasm] + L-argininium(1+) [extracellular space] -> L-argininium(1+) [cytoplasm] + L-lysinium(1+) [extracellular space]
   Genes: SLC3A2 [HGNC:11026] and SLC7A6 [HGNC:11064]
   Evidence: PMID 14770310
   Note: SAB see PMID 14770310

343. Y+LAT2 Utilized transport
   sodium(1+) [extracellular space] + L-glutamine [extracellular space] + L-argininium(1+) [cytoplasm] -> sodium(1+) [cytoplasm] + L-glutamine [cytoplasm] + L-argininium(1+) [extracellular space]
   Genes: SLC7A6 [HGNC:11064]
   Evidence: PMID 14770309, 14770310

344. L-arginine transport in via sodium symport
   sodium(1+) [extracellular space] + L-argininium(1+) [extracellular space] -> sodium(1+) [cytoplasm] + L-argininium(1+) [cytoplasm]
   Genes: SLC6A14 [HGNC:11047]
   Evidence: PMID 11133652, 12719981

345. Y+LAT2 Utilized transport
   sodium(1+) [extracellular space] + L-serine [extracellular space] + L-argininium(1+) [cytoplasm] -> sodium(1+) [cytoplasm] + L-serine [cytoplasm] + L-argininium(1+) [extracellular space]
   Genes: SLC7A6 [HGNC:11064]
   Evidence: PMID 14770309, 14770310

346. L-arginine transport via diffusion (extracellular to cytosol)
   L-argininium(1+) [extracellular space] -> L-argininium(1+) [cytoplasm]
   Genes: SLC7A1 [HGNC:11057] or SLC7A2 [HGNC:11060] or SLC7A3 [HGNC:11061] or SLC38A4 [HGNC:14679]
   Evidence: PMID 11342143, 11414754, 11591158, 11891586, 12049641, 1348489, 14770310, 7534987, 8954799

347. Y+LAT2 Utilized transport
   sodium(1+) [extracellular space] + L-argininium(1+) [cytoplasm] + L-methionine [extracellular space] -> sodium(1+) [cytoplasm] + L-argininium(1+) [extracellular space] + L-methionine [cytoplasm]
   Genes: SLC7A6 [HGNC:11064]
   Evidence: PMID 14770309, 14770310

348. Amino Acid-Polyamine-Organocation (APC) TCDB:2.A.3.8.15
   glycine [cytoplasm] + L-argininium(1+) [extracellular space] -> glycine [extracellular space] + L-argininium(1+) [cytoplasm]
   Genes: SLC7A9 [HGNC:11067]
   Evidence: PMID 14770309, 14770310

349. Y+LAT2 Utilized transport
   sodium(1+) [extracellular space] + L-argininium(1+) [cytoplasm] + L-tryptophan [extracellular space] -> sodium(1+) [cytoplasm] + L-argininium(1+) [extracellular space] + L-tryptophan [cytoplasm]
   Genes: SLC7A6 [HGNC:11064]
   Evidence: PMID 14770309, 14770310

350. Amino Acid-Polyamine-Organocation (APC) TCDB:2.A.3.8.15
   L-glutamine [cytoplasm] + L-argininium(1+) [extracellular space] -> L-glutamine [extracellular space] + L-argininium(1+) [cytoplasm]
   Genes: SLC7A9 [HGNC:11067]
   Evidence: PMID 14770309, 14770310

351. Y+LAT2 Utilized transport
   sodium(1+) [extracellular space] + L-argininium(1+) [cytoplasm] + L-phenylalanine [extracellular space] -> sodium(1+) [cytoplasm] + L-argininium(1+) [extracellular space] + L-phenylalanine [cytoplasm]
   Genes: SLC7A6 [HGNC:11064]
   Evidence: PMID 14770309, 14770310

352. Amino Acid-Polyamine-Organocation (APC) TCDB:2.A.3.8.15
   L-serine [cytoplasm] + L-argininium(1+) [extracellular space] -> L-serine [extracellular space] + L-argininium(1+) [cytoplasm]
   Genes: SLC7A9 [HGNC:11067]
   Evidence: PMID 14770309, 14770310

353. Y+LAT2 Utilized transport
   sodium(1+) [extracellular space] + L-argininium(1+) [cytoplasm] + L-tyrosine [extracellular space] -> sodium(1+) [cytoplasm] + L-argininium(1+) [extracellular space] + L-tyrosine [cytoplasm]
   Genes: SLC7A6 [HGNC:11064]
   Evidence: PMID 14770309, 14770310

354. Amino Acid-Polyamine-Organocation (APC) TCDB:2.A.3.8.15
   L-argininium(1+) [extracellular space] + L-methionine [cytoplasm] -> L-argininium(1+) [cytoplasm] + L-methionine [extracellular space]
   Genes: SLC7A9 [HGNC:11067]
   Evidence: PMID 14770309, 14770310

355. Y+LAT2 Utilized transport
   sodium(1+) [extracellular space] + L-cysteine [extracellular space] + L-argininium(1+) [cytoplasm] -> sodium(1+) [cytoplasm] + L-cysteine [cytoplasm] + L-argininium(1+) [extracellular space]
   Genes: SLC7A6 [HGNC:11064]
   Evidence: PMID 14770309, 14770310